Organism: Bos taurus (Bovine)

Member: 3-hydroxyacyl-CoA dehydrogenase type-2, gene HSD17B10, UniProt O02691, EC 1.1.1.35, 1.1.1.62, 1.1.1.239, 1.1.1.178, 1.1.1.53, 1.1.1.159
  a (3S)-3-hydroxyacyl-CoA + NAD(+) <=> a 3-oxoacyl-CoA + NADH + H(+) [RHEA:22432]
  (2S,3S)-3-hydroxy-2-methylbutanoyl-CoA + NAD(+) => 2-methyl-3-oxobutanoyl-CoA + NADH + H(+) [RHEA:13281]
  testosterone + NAD(+) => androst-4-ene-3,17-dione + NADH + H(+) [RHEA:14929]
  17beta-hydroxy-5alpha-androstan-3-one + NADH + H(+) => 5alpha-androstane-3alpha,17beta-diol + NAD(+) [RHEA:42004]
  17beta-estradiol + NAD(+) => estrone + NADH + H(+) [RHEA:24612]
  cholate + NAD(+) => 3alpha,12alpha-dihydroxy-7-oxo-5beta-cholanate + NADH + H(+) [RHEA:19409]
  (3S)-3-hydroxybutanoyl-CoA + NAD(+) <=> acetoacetyl-CoA + NADH + H(+) [RHEA:30799]
  (3S)-hydroxyoctanoyl-CoA + NAD(+) <=> 3-oxooctanoyl-CoA + NADH + H(+) [RHEA:31195]
  (3S)-hydroxyhexadecanoyl-CoA + NAD(+) <=> 3-oxohexadecanoyl-CoA + NADH + H(+) [RHEA:31159]
  17beta-hydroxy-5alpha-androstan-3-one + NAD(+) => 5alpha-androstan-3,17-dione + NADH + H(+) [RHEA:41992]
  5alpha-pregnan-20beta-ol-3-one + NAD(+) => 5alpha-pregnane-3,20-dione + NADH + H(+) [RHEA:42008]
  3alpha-hydroxy-5alpha-pregnan-20-one + NAD(+) => 5alpha-pregnane-3,20-dione + NADH + H(+) [RHEA:41980]
  cortisone + NAD(+) => 17alpha-hydroxypregn-4-en-3,11,20-trione-21-al + NADH + H(+) [RHEA:42016]
  11-dehydrocorticosterone + NAD(+) => pregn-4-ene-3,11,20,21-tetraone + NADH + H(+) [RHEA:42020]
  cortisol + NAD(+) => 11beta,17alpha-dihydroxypregn-4-ene-3,20,21-trione + NADH + H(+) [RHEA:42012]
  chenodeoxycholate + NAD(+) => 7-oxolithocholate + NADH + H(+) [RHEA:42036]
  ursodeoxycholate + NAD(+) => 7-oxolithocholate + NADH + H(+) [RHEA:42028]
  3beta,7beta-dihydroxy-5beta-cholan-24-oate + NAD(+) => 3beta-hydroxy-7-oxo-5beta-cholan-24-oate + NADH + H(+) [RHEA:42024]
  Location: Mitochondrion. Mitochondrion matrix, mitochondrion nucleoid
  Evidence for the pathway: by similarity

Pathway: bile acid biosynthesis (lipid metabolism) in Bos taurus (Bovine).
